The pathway of insulin-stimulated production of reactive oxygen species
Insulin/IGF-1 and ROS signaling pathway cross-talk in aging and longevity determination. John Papaconstantinou. Mol Cell Endocrinol. ;299(1):89-100. PMC2873688, F2

The pathway of insulin-stimulated production of reactive oxygen species. The generation of cellular reactive oxygen species (super oxide or H2O2), initiated by insulin is coupled to the NADPH oxidase system. This pathway involves the activation of the catalytic subunit homologue, Nox 4 (). Superoxide generated by the NADPH oxidase system is converted to H2O2 and plays a role in modifying the catalytic activity of thiol-dependent regulatory proteins. The generation of reactive oxygen species by insulin may be enhanced by high glucose levels that increase mitochondrial superoxide production and may also activate the NADPH oxidase system. (This figure is a modification from .)
